# uncharacterized protein
KEGG ortholog K07041

Functional classification:
* KEGG Orthology (KO) > Not Included in Pathway or Brite > Poorly characterized > Function unknown

Cross-references:
* COG: COG1782
